Curated chemical-gene interactions, Comparative Toxicogenomics Database
Organism: Oryctolagus cuniculus

Effects on cell and tissue processes:
- the compound inhibits the reaction [1-Methyl-3-isobutylxanthine results in increased lipid catabolic process], in Adipocytes (PMID 7910434)
- the compound results in increased vasoconstriction, in Kidney, Blood Vessels (PMID 6092385)
- the compound results in increased vasoconstriction, in Aorta (PMID 2575885)
- the compound results in increased vasoconstriction, in Pulmonary Artery (PMID 2575885)
- the compound results in increased vasoconstriction, in Saphenous Vein (PMID 2575885)
- Yohimbine inhibits the reaction [the compound results in increased vasoconstriction], in Kidney, Blood Vessels (PMID 6092385)

Compound: Clonidine (MeSH D003000)
